1,2-dichlorobenzene degradation

Source: MetaCyc pathway diagram

Processes:
1. 1,2-dichlorobenzene + H+ + NADH + O2 => NAD+ + (1R,2S)-3,4-dichlorocyclohexa-3,5-diene-1,2-diol
   catalysed by: chlorobenzene dioxygenase (chlorobenzene dioxygenase terminal oxidase ferredoxin reductase subunit, chlorobenzene dioxygenase terminal oxidass ferredoxin subunit, chlorobenzene dioxygenase terminal oxidase small subunit, chlorobenzene dioxygenase terminal oxidase large subunit); chlorobenzene dioxygenase (chlorobenzene dioxygenase, terminal oxygenase component, small subunit, chlorobenzene dioxygenase, ferredoxin component, chlorobenzene dioxygenase, terminal oxygenase component, large subunit, chlorobenzene dioxygenase, NADH-ferredoxin reductase component)
2. (1R,2S)-3,4-dichlorocyclohexa-3,5-diene-1,2-diol + NAD+ => NADH + H+ + 4,5-dichlorobenzene-1,2-diol
   catalysed by: TcbB; TecB

Identifier: PWY-6090
